Curated chemical-gene interactions, Comparative Toxicogenomics Database (part 84 of 110)
Organism: Homo sapiens

- [NOG protein co-treated with Phenylmercuric Acetate co-treated with the compound co-treated with 4-(5-benzo(1,3)dioxol-5-yl-4-pyridin-2-yl-1H-imidazol-2-yl)benzamide] results in decreased expression of YPEL1 mRNA (PMID 27188386)
- [NOG protein co-treated with Phenylmercuric Acetate co-treated with the compound co-treated with 4-(5-benzo(1,3)dioxol-5-yl-4-pyridin-2-yl-1H-imidazol-2-yl)benzamide] results in decreased expression of YWHAE mRNA (PMID 27188386)
- [NOG protein co-treated with Phenylmercuric Acetate co-treated with the compound co-treated with 4-(5-benzo(1,3)dioxol-5-yl-4-pyridin-2-yl-1H-imidazol-2-yl)benzamide] results in decreased expression of ZBTB10 mRNA (PMID 27188386)
- [NOG protein co-treated with Phenylmercuric Acetate co-treated with the compound co-treated with 4-(5-benzo(1,3)dioxol-5-yl-4-pyridin-2-yl-1H-imidazol-2-yl)benzamide] results in decreased expression of ZBTB16 mRNA (PMID 27188386)
- [NOG protein co-treated with Phenylmercuric Acetate co-treated with the compound co-treated with 4-(5-benzo(1,3)dioxol-5-yl-4-pyridin-2-yl-1H-imidazol-2-yl)benzamide] results in decreased expression of ZBTB24 mRNA (PMID 27188386)
- [NOG protein co-treated with Phenylmercuric Acetate co-treated with the compound co-treated with 4-(5-benzo(1,3)dioxol-5-yl-4-pyridin-2-yl-1H-imidazol-2-yl)benzamide] results in decreased expression of ZBTB3 mRNA (PMID 27188386)
- [NOG protein co-treated with Phenylmercuric Acetate co-treated with the compound co-treated with 4-(5-benzo(1,3)dioxol-5-yl-4-pyridin-2-yl-1H-imidazol-2-yl)benzamide] results in decreased expression of ZBTB6 mRNA (PMID 27188386)
- [NOG protein co-treated with Phenylmercuric Acetate co-treated with the compound co-treated with 4-(5-benzo(1,3)dioxol-5-yl-4-pyridin-2-yl-1H-imidazol-2-yl)benzamide] results in decreased expression of ZBTB8B mRNA (PMID 27188386)
- [NOG protein co-treated with Phenylmercuric Acetate co-treated with the compound co-treated with 4-(5-benzo(1,3)dioxol-5-yl-4-pyridin-2-yl-1H-imidazol-2-yl)benzamide] results in decreased expression of ZC3H10 mRNA (PMID 27188386)
- [NOG protein co-treated with Phenylmercuric Acetate co-treated with the compound co-treated with 4-(5-benzo(1,3)dioxol-5-yl-4-pyridin-2-yl-1H-imidazol-2-yl)benzamide] results in decreased expression of ZC3H13 mRNA (PMID 27188386)
- [NOG protein co-treated with Phenylmercuric Acetate co-treated with the compound co-treated with 4-(5-benzo(1,3)dioxol-5-yl-4-pyridin-2-yl-1H-imidazol-2-yl)benzamide] results in decreased expression of ZC3H6 mRNA (PMID 27188386)
- [NOG protein co-treated with Phenylmercuric Acetate co-treated with the compound co-treated with 4-(5-benzo(1,3)dioxol-5-yl-4-pyridin-2-yl-1H-imidazol-2-yl)benzamide] results in decreased expression of ZCCHC18 mRNA (PMID 27188386)
- [NOG protein co-treated with Phenylmercuric Acetate co-treated with the compound co-treated with 4-(5-benzo(1,3)dioxol-5-yl-4-pyridin-2-yl-1H-imidazol-2-yl)benzamide] results in decreased expression of ZDBF2 mRNA (PMID 27188386)
- [NOG protein co-treated with Phenylmercuric Acetate co-treated with the compound co-treated with 4-(5-benzo(1,3)dioxol-5-yl-4-pyridin-2-yl-1H-imidazol-2-yl)benzamide] results in decreased expression of ZEB1-AS1 mRNA (PMID 27188386)
- [NOG protein co-treated with Phenylmercuric Acetate co-treated with the compound co-treated with 4-(5-benzo(1,3)dioxol-5-yl-4-pyridin-2-yl-1H-imidazol-2-yl)benzamide] results in decreased expression of ZEB1 mRNA (PMID 27188386)
- [NOG protein co-treated with Phenylmercuric Acetate co-treated with the compound co-treated with 4-(5-benzo(1,3)dioxol-5-yl-4-pyridin-2-yl-1H-imidazol-2-yl)benzamide] results in decreased expression of ZEB2 mRNA (PMID 27188386)
- [NOG protein co-treated with Phenylmercuric Acetate co-treated with the compound co-treated with 4-(5-benzo(1,3)dioxol-5-yl-4-pyridin-2-yl-1H-imidazol-2-yl)benzamide] results in decreased expression of ZFP14 mRNA (PMID 27188386)
- [NOG protein co-treated with Phenylmercuric Acetate co-treated with the compound co-treated with 4-(5-benzo(1,3)dioxol-5-yl-4-pyridin-2-yl-1H-imidazol-2-yl)benzamide] results in decreased expression of ZFP1 mRNA (PMID 27188386)
- [NOG protein co-treated with Phenylmercuric Acetate co-treated with the compound co-treated with 4-(5-benzo(1,3)dioxol-5-yl-4-pyridin-2-yl-1H-imidazol-2-yl)benzamide] results in decreased expression of ZFP28 mRNA (PMID 27188386)
- [NOG protein co-treated with Phenylmercuric Acetate co-treated with the compound co-treated with 4-(5-benzo(1,3)dioxol-5-yl-4-pyridin-2-yl-1H-imidazol-2-yl)benzamide] results in decreased expression of ZFP2 mRNA (PMID 27188386)
- [NOG protein co-treated with Phenylmercuric Acetate co-treated with the compound co-treated with 4-(5-benzo(1,3)dioxol-5-yl-4-pyridin-2-yl-1H-imidazol-2-yl)benzamide] results in decreased expression of ZFP30 mRNA (PMID 27188386)
- [NOG protein co-treated with Phenylmercuric Acetate co-treated with the compound co-treated with 4-(5-benzo(1,3)dioxol-5-yl-4-pyridin-2-yl-1H-imidazol-2-yl)benzamide] results in decreased expression of ZFP37 mRNA (PMID 27188386)
- [NOG protein co-treated with Phenylmercuric Acetate co-treated with the compound co-treated with 4-(5-benzo(1,3)dioxol-5-yl-4-pyridin-2-yl-1H-imidazol-2-yl)benzamide] results in decreased expression of ZFP69B mRNA (PMID 27188386)
- [NOG protein co-treated with Phenylmercuric Acetate co-treated with the compound co-treated with 4-(5-benzo(1,3)dioxol-5-yl-4-pyridin-2-yl-1H-imidazol-2-yl)benzamide] results in decreased expression of ZFP82 mRNA (PMID 27188386)
- [NOG protein co-treated with Phenylmercuric Acetate co-treated with the compound co-treated with 4-(5-benzo(1,3)dioxol-5-yl-4-pyridin-2-yl-1H-imidazol-2-yl)benzamide] results in decreased expression of ZFP90 mRNA (PMID 27188386)
- [NOG protein co-treated with Phenylmercuric Acetate co-treated with the compound co-treated with 4-(5-benzo(1,3)dioxol-5-yl-4-pyridin-2-yl-1H-imidazol-2-yl)benzamide] results in decreased expression of ZFR2 mRNA (PMID 27188386)
- [NOG protein co-treated with Phenylmercuric Acetate co-treated with the compound co-treated with 4-(5-benzo(1,3)dioxol-5-yl-4-pyridin-2-yl-1H-imidazol-2-yl)benzamide] results in decreased expression of ZGRF1 mRNA (PMID 27188386)
- [NOG protein co-treated with Phenylmercuric Acetate co-treated with the compound co-treated with 4-(5-benzo(1,3)dioxol-5-yl-4-pyridin-2-yl-1H-imidazol-2-yl)benzamide] results in decreased expression of ZIC2 mRNA (PMID 27188386)
- [NOG protein co-treated with Phenylmercuric Acetate co-treated with the compound co-treated with 4-(5-benzo(1,3)dioxol-5-yl-4-pyridin-2-yl-1H-imidazol-2-yl)benzamide] results in decreased expression of ZIC5 mRNA (PMID 27188386)
- [NOG protein co-treated with Phenylmercuric Acetate co-treated with the compound co-treated with 4-(5-benzo(1,3)dioxol-5-yl-4-pyridin-2-yl-1H-imidazol-2-yl)benzamide] results in decreased expression of ZIK1 mRNA (PMID 27188386)
- [NOG protein co-treated with Phenylmercuric Acetate co-treated with the compound co-treated with 4-(5-benzo(1,3)dioxol-5-yl-4-pyridin-2-yl-1H-imidazol-2-yl)benzamide] results in decreased expression of ZMYM2 mRNA (PMID 27188386)
- [NOG protein co-treated with Phenylmercuric Acetate co-treated with the compound co-treated with 4-(5-benzo(1,3)dioxol-5-yl-4-pyridin-2-yl-1H-imidazol-2-yl)benzamide] results in decreased expression of ZNF101 mRNA (PMID 27188386)
- [NOG protein co-treated with Phenylmercuric Acetate co-treated with the compound co-treated with 4-(5-benzo(1,3)dioxol-5-yl-4-pyridin-2-yl-1H-imidazol-2-yl)benzamide] results in decreased expression of ZNF10 mRNA (PMID 27188386)
- [NOG protein co-treated with Phenylmercuric Acetate co-treated with the compound co-treated with 4-(5-benzo(1,3)dioxol-5-yl-4-pyridin-2-yl-1H-imidazol-2-yl)benzamide] results in decreased expression of ZNF141 mRNA (PMID 27188386)
- [NOG protein co-treated with Phenylmercuric Acetate co-treated with the compound co-treated with 4-(5-benzo(1,3)dioxol-5-yl-4-pyridin-2-yl-1H-imidazol-2-yl)benzamide] results in decreased expression of ZNF146 mRNA (PMID 27188386)
- [NOG protein co-treated with Phenylmercuric Acetate co-treated with the compound co-treated with 4-(5-benzo(1,3)dioxol-5-yl-4-pyridin-2-yl-1H-imidazol-2-yl)benzamide] results in decreased expression of ZNF148 mRNA (PMID 27188386)
- [NOG protein co-treated with Phenylmercuric Acetate co-treated with the compound co-treated with 4-(5-benzo(1,3)dioxol-5-yl-4-pyridin-2-yl-1H-imidazol-2-yl)benzamide] results in decreased expression of ZNF160 mRNA (PMID 27188386)
- [NOG protein co-treated with Phenylmercuric Acetate co-treated with the compound co-treated with 4-(5-benzo(1,3)dioxol-5-yl-4-pyridin-2-yl-1H-imidazol-2-yl)benzamide] results in decreased expression of ZNF177 mRNA (PMID 27188386)
- [NOG protein co-treated with Phenylmercuric Acetate co-treated with the compound co-treated with 4-(5-benzo(1,3)dioxol-5-yl-4-pyridin-2-yl-1H-imidazol-2-yl)benzamide] results in decreased expression of ZNF18 mRNA (PMID 27188386)
- [NOG protein co-treated with Phenylmercuric Acetate co-treated with the compound co-treated with 4-(5-benzo(1,3)dioxol-5-yl-4-pyridin-2-yl-1H-imidazol-2-yl)benzamide] results in decreased expression of ZNF207 mRNA (PMID 27188386)
- [NOG protein co-treated with Phenylmercuric Acetate co-treated with the compound co-treated with 4-(5-benzo(1,3)dioxol-5-yl-4-pyridin-2-yl-1H-imidazol-2-yl)benzamide] results in decreased expression of ZNF214 mRNA (PMID 27188386)
- [NOG protein co-treated with Phenylmercuric Acetate co-treated with the compound co-treated with 4-(5-benzo(1,3)dioxol-5-yl-4-pyridin-2-yl-1H-imidazol-2-yl)benzamide] results in decreased expression of ZNF217 mRNA (PMID 27188386)
- [NOG protein co-treated with Phenylmercuric Acetate co-treated with the compound co-treated with 4-(5-benzo(1,3)dioxol-5-yl-4-pyridin-2-yl-1H-imidazol-2-yl)benzamide] results in decreased expression of ZNF223 mRNA (PMID 27188386)
- [NOG protein co-treated with Phenylmercuric Acetate co-treated with the compound co-treated with 4-(5-benzo(1,3)dioxol-5-yl-4-pyridin-2-yl-1H-imidazol-2-yl)benzamide] results in decreased expression of ZNF224 mRNA (PMID 27188386)
- [NOG protein co-treated with Phenylmercuric Acetate co-treated with the compound co-treated with 4-(5-benzo(1,3)dioxol-5-yl-4-pyridin-2-yl-1H-imidazol-2-yl)benzamide] results in decreased expression of ZNF236 mRNA (PMID 27188386)
- [NOG protein co-treated with Phenylmercuric Acetate co-treated with the compound co-treated with 4-(5-benzo(1,3)dioxol-5-yl-4-pyridin-2-yl-1H-imidazol-2-yl)benzamide] results in decreased expression of ZNF253 mRNA (PMID 27188386)
- [NOG protein co-treated with Phenylmercuric Acetate co-treated with the compound co-treated with 4-(5-benzo(1,3)dioxol-5-yl-4-pyridin-2-yl-1H-imidazol-2-yl)benzamide] results in decreased expression of ZNF256 mRNA (PMID 27188386)
- [NOG protein co-treated with Phenylmercuric Acetate co-treated with the compound co-treated with 4-(5-benzo(1,3)dioxol-5-yl-4-pyridin-2-yl-1H-imidazol-2-yl)benzamide] results in decreased expression of ZNF280A mRNA (PMID 27188386)
- [NOG protein co-treated with Phenylmercuric Acetate co-treated with the compound co-treated with 4-(5-benzo(1,3)dioxol-5-yl-4-pyridin-2-yl-1H-imidazol-2-yl)benzamide] results in decreased expression of ZNF280B mRNA (PMID 27188386)
- [NOG protein co-treated with Phenylmercuric Acetate co-treated with the compound co-treated with 4-(5-benzo(1,3)dioxol-5-yl-4-pyridin-2-yl-1H-imidazol-2-yl)benzamide] results in decreased expression of ZNF280C mRNA (PMID 27188386)
- [NOG protein co-treated with Phenylmercuric Acetate co-treated with the compound co-treated with 4-(5-benzo(1,3)dioxol-5-yl-4-pyridin-2-yl-1H-imidazol-2-yl)benzamide] results in decreased expression of ZNF287 mRNA (PMID 27188386)
- [NOG protein co-treated with Phenylmercuric Acetate co-treated with the compound co-treated with 4-(5-benzo(1,3)dioxol-5-yl-4-pyridin-2-yl-1H-imidazol-2-yl)benzamide] results in decreased expression of ZNF37BP mRNA (PMID 27188386)
- [NOG protein co-treated with Phenylmercuric Acetate co-treated with the compound co-treated with 4-(5-benzo(1,3)dioxol-5-yl-4-pyridin-2-yl-1H-imidazol-2-yl)benzamide] results in decreased expression of ZNF382 mRNA (PMID 27188386)
- [NOG protein co-treated with Phenylmercuric Acetate co-treated with the compound co-treated with 4-(5-benzo(1,3)dioxol-5-yl-4-pyridin-2-yl-1H-imidazol-2-yl)benzamide] results in decreased expression of ZNF385B mRNA (PMID 27188386)
- [NOG protein co-treated with Phenylmercuric Acetate co-treated with the compound co-treated with 4-(5-benzo(1,3)dioxol-5-yl-4-pyridin-2-yl-1H-imidazol-2-yl)benzamide] results in decreased expression of ZNF385C mRNA (PMID 27188386)
- [NOG protein co-treated with Phenylmercuric Acetate co-treated with the compound co-treated with 4-(5-benzo(1,3)dioxol-5-yl-4-pyridin-2-yl-1H-imidazol-2-yl)benzamide] results in decreased expression of ZNF385D mRNA (PMID 27188386)
- [NOG protein co-treated with Phenylmercuric Acetate co-treated with the compound co-treated with 4-(5-benzo(1,3)dioxol-5-yl-4-pyridin-2-yl-1H-imidazol-2-yl)benzamide] results in decreased expression of ZNF391 mRNA (PMID 27188386)
- [NOG protein co-treated with Phenylmercuric Acetate co-treated with the compound co-treated with 4-(5-benzo(1,3)dioxol-5-yl-4-pyridin-2-yl-1H-imidazol-2-yl)benzamide] results in decreased expression of ZNF395 mRNA (PMID 27188386)
- [NOG protein co-treated with Phenylmercuric Acetate co-treated with the compound co-treated with 4-(5-benzo(1,3)dioxol-5-yl-4-pyridin-2-yl-1H-imidazol-2-yl)benzamide] results in decreased expression of ZNF397 mRNA (PMID 27188386)
- [NOG protein co-treated with Phenylmercuric Acetate co-treated with the compound co-treated with 4-(5-benzo(1,3)dioxol-5-yl-4-pyridin-2-yl-1H-imidazol-2-yl)benzamide] results in decreased expression of ZNF416 mRNA (PMID 27188386)
- [NOG protein co-treated with Phenylmercuric Acetate co-treated with the compound co-treated with 4-(5-benzo(1,3)dioxol-5-yl-4-pyridin-2-yl-1H-imidazol-2-yl)benzamide] results in decreased expression of ZNF436-AS1 mRNA (PMID 27188386)
- [NOG protein co-treated with Phenylmercuric Acetate co-treated with the compound co-treated with 4-(5-benzo(1,3)dioxol-5-yl-4-pyridin-2-yl-1H-imidazol-2-yl)benzamide] results in decreased expression of ZNF439 mRNA (PMID 27188386)
- [NOG protein co-treated with Phenylmercuric Acetate co-treated with the compound co-treated with 4-(5-benzo(1,3)dioxol-5-yl-4-pyridin-2-yl-1H-imidazol-2-yl)benzamide] results in decreased expression of ZNF44 mRNA (PMID 27188386)
- [NOG protein co-treated with Phenylmercuric Acetate co-treated with the compound co-treated with 4-(5-benzo(1,3)dioxol-5-yl-4-pyridin-2-yl-1H-imidazol-2-yl)benzamide] results in decreased expression of ZNF483 mRNA (PMID 27188386)
- [NOG protein co-treated with Phenylmercuric Acetate co-treated with the compound co-treated with 4-(5-benzo(1,3)dioxol-5-yl-4-pyridin-2-yl-1H-imidazol-2-yl)benzamide] results in decreased expression of ZNF493 mRNA (PMID 27188386)
- [NOG protein co-treated with Phenylmercuric Acetate co-treated with the compound co-treated with 4-(5-benzo(1,3)dioxol-5-yl-4-pyridin-2-yl-1H-imidazol-2-yl)benzamide] results in decreased expression of ZNF501 mRNA (PMID 27188386)
- [NOG protein co-treated with Phenylmercuric Acetate co-treated with the compound co-treated with 4-(5-benzo(1,3)dioxol-5-yl-4-pyridin-2-yl-1H-imidazol-2-yl)benzamide] results in decreased expression of ZNF503-AS2 mRNA (PMID 27188386)
- [NOG protein co-treated with Phenylmercuric Acetate co-treated with the compound co-treated with 4-(5-benzo(1,3)dioxol-5-yl-4-pyridin-2-yl-1H-imidazol-2-yl)benzamide] results in decreased expression of ZNF503 mRNA (PMID 27188386)
- [NOG protein co-treated with Phenylmercuric Acetate co-treated with the compound co-treated with 4-(5-benzo(1,3)dioxol-5-yl-4-pyridin-2-yl-1H-imidazol-2-yl)benzamide] results in decreased expression of ZNF510 mRNA (PMID 27188386)
- [NOG protein co-treated with Phenylmercuric Acetate co-treated with the compound co-treated with 4-(5-benzo(1,3)dioxol-5-yl-4-pyridin-2-yl-1H-imidazol-2-yl)benzamide] results in decreased expression of ZNF514 mRNA (PMID 27188386)
- [NOG protein co-treated with Phenylmercuric Acetate co-treated with the compound co-treated with 4-(5-benzo(1,3)dioxol-5-yl-4-pyridin-2-yl-1H-imidazol-2-yl)benzamide] results in decreased expression of ZNF518A mRNA (PMID 27188386)
- [NOG protein co-treated with Phenylmercuric Acetate co-treated with the compound co-treated with 4-(5-benzo(1,3)dioxol-5-yl-4-pyridin-2-yl-1H-imidazol-2-yl)benzamide] results in decreased expression of ZNF518B mRNA (PMID 27188386)
- [NOG protein co-treated with Phenylmercuric Acetate co-treated with the compound co-treated with 4-(5-benzo(1,3)dioxol-5-yl-4-pyridin-2-yl-1H-imidazol-2-yl)benzamide] results in decreased expression of ZNF519 mRNA (PMID 27188386)
- [NOG protein co-treated with Phenylmercuric Acetate co-treated with the compound co-treated with 4-(5-benzo(1,3)dioxol-5-yl-4-pyridin-2-yl-1H-imidazol-2-yl)benzamide] results in decreased expression of ZNF521 mRNA (PMID 27188386)
- [NOG protein co-treated with Phenylmercuric Acetate co-treated with the compound co-treated with 4-(5-benzo(1,3)dioxol-5-yl-4-pyridin-2-yl-1H-imidazol-2-yl)benzamide] results in decreased expression of ZNF529 mRNA (PMID 27188386)
- [NOG protein co-treated with Phenylmercuric Acetate co-treated with the compound co-treated with 4-(5-benzo(1,3)dioxol-5-yl-4-pyridin-2-yl-1H-imidazol-2-yl)benzamide] results in decreased expression of ZNF551 mRNA (PMID 27188386)
- [NOG protein co-treated with Phenylmercuric Acetate co-treated with the compound co-treated with 4-(5-benzo(1,3)dioxol-5-yl-4-pyridin-2-yl-1H-imidazol-2-yl)benzamide] results in decreased expression of ZNF555 mRNA (PMID 27188386)
- [NOG protein co-treated with Phenylmercuric Acetate co-treated with the compound co-treated with 4-(5-benzo(1,3)dioxol-5-yl-4-pyridin-2-yl-1H-imidazol-2-yl)benzamide] results in decreased expression of ZNF569 mRNA (PMID 27188386)
- [NOG protein co-treated with Phenylmercuric Acetate co-treated with the compound co-treated with 4-(5-benzo(1,3)dioxol-5-yl-4-pyridin-2-yl-1H-imidazol-2-yl)benzamide] results in decreased expression of ZNF570 mRNA (PMID 27188386)
- [NOG protein co-treated with Phenylmercuric Acetate co-treated with the compound co-treated with 4-(5-benzo(1,3)dioxol-5-yl-4-pyridin-2-yl-1H-imidazol-2-yl)benzamide] results in decreased expression of ZNF573 mRNA (PMID 27188386)
- [NOG protein co-treated with Phenylmercuric Acetate co-treated with the compound co-treated with 4-(5-benzo(1,3)dioxol-5-yl-4-pyridin-2-yl-1H-imidazol-2-yl)benzamide] results in decreased expression of ZNF57 mRNA (PMID 27188386)
- [NOG protein co-treated with Phenylmercuric Acetate co-treated with the compound co-treated with 4-(5-benzo(1,3)dioxol-5-yl-4-pyridin-2-yl-1H-imidazol-2-yl)benzamide] results in decreased expression of ZNF589 mRNA (PMID 27188386)
- [NOG protein co-treated with Phenylmercuric Acetate co-treated with the compound co-treated with 4-(5-benzo(1,3)dioxol-5-yl-4-pyridin-2-yl-1H-imidazol-2-yl)benzamide] results in decreased expression of ZNF605 mRNA (PMID 27188386)
- [NOG protein co-treated with Phenylmercuric Acetate co-treated with the compound co-treated with 4-(5-benzo(1,3)dioxol-5-yl-4-pyridin-2-yl-1H-imidazol-2-yl)benzamide] results in decreased expression of ZNF606 mRNA (PMID 27188386)
- [NOG protein co-treated with Phenylmercuric Acetate co-treated with the compound co-treated with 4-(5-benzo(1,3)dioxol-5-yl-4-pyridin-2-yl-1H-imidazol-2-yl)benzamide] results in decreased expression of ZNF610 mRNA (PMID 27188386)
- [NOG protein co-treated with Phenylmercuric Acetate co-treated with the compound co-treated with 4-(5-benzo(1,3)dioxol-5-yl-4-pyridin-2-yl-1H-imidazol-2-yl)benzamide] results in decreased expression of ZNF616 mRNA (PMID 27188386)
- [NOG protein co-treated with Phenylmercuric Acetate co-treated with the compound co-treated with 4-(5-benzo(1,3)dioxol-5-yl-4-pyridin-2-yl-1H-imidazol-2-yl)benzamide] results in decreased expression of ZNF625 mRNA (PMID 27188386)
- [NOG protein co-treated with Phenylmercuric Acetate co-treated with the compound co-treated with 4-(5-benzo(1,3)dioxol-5-yl-4-pyridin-2-yl-1H-imidazol-2-yl)benzamide] results in decreased expression of ZNF649 mRNA (PMID 27188386)
- [NOG protein co-treated with Phenylmercuric Acetate co-treated with the compound co-treated with 4-(5-benzo(1,3)dioxol-5-yl-4-pyridin-2-yl-1H-imidazol-2-yl)benzamide] results in decreased expression of ZNF652 mRNA (PMID 27188386)
- [NOG protein co-treated with Phenylmercuric Acetate co-treated with the compound co-treated with 4-(5-benzo(1,3)dioxol-5-yl-4-pyridin-2-yl-1H-imidazol-2-yl)benzamide] results in decreased expression of ZNF653 mRNA (PMID 27188386)
- [NOG protein co-treated with Phenylmercuric Acetate co-treated with the compound co-treated with 4-(5-benzo(1,3)dioxol-5-yl-4-pyridin-2-yl-1H-imidazol-2-yl)benzamide] results in decreased expression of ZNF678 mRNA (PMID 27188386)
- [NOG protein co-treated with Phenylmercuric Acetate co-treated with the compound co-treated with 4-(5-benzo(1,3)dioxol-5-yl-4-pyridin-2-yl-1H-imidazol-2-yl)benzamide] results in decreased expression of ZNF695 mRNA (PMID 27188386)
- [NOG protein co-treated with Phenylmercuric Acetate co-treated with the compound co-treated with 4-(5-benzo(1,3)dioxol-5-yl-4-pyridin-2-yl-1H-imidazol-2-yl)benzamide] results in decreased expression of ZNF709 mRNA (PMID 27188386)
- [NOG protein co-treated with Phenylmercuric Acetate co-treated with the compound co-treated with 4-(5-benzo(1,3)dioxol-5-yl-4-pyridin-2-yl-1H-imidazol-2-yl)benzamide] results in decreased expression of ZNF717 mRNA (PMID 27188386)
- [NOG protein co-treated with Phenylmercuric Acetate co-treated with the compound co-treated with 4-(5-benzo(1,3)dioxol-5-yl-4-pyridin-2-yl-1H-imidazol-2-yl)benzamide] results in decreased expression of ZNF749 mRNA (PMID 27188386)
- [NOG protein co-treated with Phenylmercuric Acetate co-treated with the compound co-treated with 4-(5-benzo(1,3)dioxol-5-yl-4-pyridin-2-yl-1H-imidazol-2-yl)benzamide] results in decreased expression of ZNF763 mRNA (PMID 27188386)
- [NOG protein co-treated with Phenylmercuric Acetate co-treated with the compound co-treated with 4-(5-benzo(1,3)dioxol-5-yl-4-pyridin-2-yl-1H-imidazol-2-yl)benzamide] results in decreased expression of ZNF766 mRNA (PMID 27188386)
- [NOG protein co-treated with Phenylmercuric Acetate co-treated with the compound co-treated with 4-(5-benzo(1,3)dioxol-5-yl-4-pyridin-2-yl-1H-imidazol-2-yl)benzamide] results in decreased expression of ZNF775 mRNA (PMID 27188386)
- [NOG protein co-treated with Phenylmercuric Acetate co-treated with the compound co-treated with 4-(5-benzo(1,3)dioxol-5-yl-4-pyridin-2-yl-1H-imidazol-2-yl)benzamide] results in decreased expression of ZNF77 mRNA (PMID 27188386)
- [NOG protein co-treated with Phenylmercuric Acetate co-treated with the compound co-treated with 4-(5-benzo(1,3)dioxol-5-yl-4-pyridin-2-yl-1H-imidazol-2-yl)benzamide] results in decreased expression of ZNF780A mRNA (PMID 27188386)
- [NOG protein co-treated with Phenylmercuric Acetate co-treated with the compound co-treated with 4-(5-benzo(1,3)dioxol-5-yl-4-pyridin-2-yl-1H-imidazol-2-yl)benzamide] results in decreased expression of ZNF785 mRNA (PMID 27188386)
- [NOG protein co-treated with Phenylmercuric Acetate co-treated with the compound co-treated with 4-(5-benzo(1,3)dioxol-5-yl-4-pyridin-2-yl-1H-imidazol-2-yl)benzamide] results in decreased expression of ZNF788P mRNA (PMID 27188386)
- [NOG protein co-treated with Phenylmercuric Acetate co-treated with the compound co-treated with 4-(5-benzo(1,3)dioxol-5-yl-4-pyridin-2-yl-1H-imidazol-2-yl)benzamide] results in decreased expression of ZNF826P mRNA (PMID 27188386)
- [NOG protein co-treated with Phenylmercuric Acetate co-treated with the compound co-treated with 4-(5-benzo(1,3)dioxol-5-yl-4-pyridin-2-yl-1H-imidazol-2-yl)benzamide] results in decreased expression of ZNF84 mRNA (PMID 27188386)
- [NOG protein co-treated with Phenylmercuric Acetate co-treated with the compound co-treated with 4-(5-benzo(1,3)dioxol-5-yl-4-pyridin-2-yl-1H-imidazol-2-yl)benzamide] results in decreased expression of ZNF850 mRNA (PMID 27188386)
- [NOG protein co-treated with Phenylmercuric Acetate co-treated with the compound co-treated with 4-(5-benzo(1,3)dioxol-5-yl-4-pyridin-2-yl-1H-imidazol-2-yl)benzamide] results in decreased expression of ZNF880 mRNA (PMID 27188386)
- [NOG protein co-treated with Phenylmercuric Acetate co-treated with the compound co-treated with 4-(5-benzo(1,3)dioxol-5-yl-4-pyridin-2-yl-1H-imidazol-2-yl)benzamide] results in decreased expression of ZNF883 mRNA (PMID 27188386)
- [NOG protein co-treated with Phenylmercuric Acetate co-treated with the compound co-treated with 4-(5-benzo(1,3)dioxol-5-yl-4-pyridin-2-yl-1H-imidazol-2-yl)benzamide] results in decreased expression of ZNF891 mRNA (PMID 27188386)
- [NOG protein co-treated with Phenylmercuric Acetate co-treated with the compound co-treated with 4-(5-benzo(1,3)dioxol-5-yl-4-pyridin-2-yl-1H-imidazol-2-yl)benzamide] results in decreased expression of ZNF93 mRNA (PMID 27188386)
- [NOG protein co-treated with Phenylmercuric Acetate co-treated with the compound co-treated with 4-(5-benzo(1,3)dioxol-5-yl-4-pyridin-2-yl-1H-imidazol-2-yl)benzamide] results in decreased expression of ZRANB3 mRNA (PMID 27188386)
- [NOG protein co-treated with Phenylmercuric Acetate co-treated with the compound co-treated with 4-(5-benzo(1,3)dioxol-5-yl-4-pyridin-2-yl-1H-imidazol-2-yl)benzamide] results in decreased expression of ZSCAN10 mRNA (PMID 27188386)
- [NOG protein co-treated with Phenylmercuric Acetate co-treated with the compound co-treated with 4-(5-benzo(1,3)dioxol-5-yl-4-pyridin-2-yl-1H-imidazol-2-yl)benzamide] results in decreased expression of ZSCAN30 mRNA (PMID 27188386)
- [NOG protein co-treated with Phenylmercuric Acetate co-treated with the compound co-treated with 4-(5-benzo(1,3)dioxol-5-yl-4-pyridin-2-yl-1H-imidazol-2-yl)benzamide] results in decreased expression of ZSCAN31 mRNA (PMID 27188386)
- [NOG protein co-treated with Phenylmercuric Acetate co-treated with the compound co-treated with 4-(5-benzo(1,3)dioxol-5-yl-4-pyridin-2-yl-1H-imidazol-2-yl)benzamide] results in increased expression of NOG mRNA (PMID 27188386, 27188386)
- [NOG protein co-treated with Phenylmercuric Acetate co-treated with the compound co-treated with 4-(5-benzo(1,3)dioxol-5-yl-4-pyridin-2-yl-1H-imidazol-2-yl)benzamide] results in increased expression of NPAS3 mRNA (PMID 27188386)
- [NOG protein co-treated with Phenylmercuric Acetate co-treated with the compound co-treated with 4-(5-benzo(1,3)dioxol-5-yl-4-pyridin-2-yl-1H-imidazol-2-yl)benzamide] results in increased expression of NPC2 mRNA (PMID 27188386)
- [NOG protein co-treated with Phenylmercuric Acetate co-treated with the compound co-treated with 4-(5-benzo(1,3)dioxol-5-yl-4-pyridin-2-yl-1H-imidazol-2-yl)benzamide] results in increased expression of NPFFR2 mRNA (PMID 27188386)
- [NOG protein co-treated with Phenylmercuric Acetate co-treated with the compound co-treated with 4-(5-benzo(1,3)dioxol-5-yl-4-pyridin-2-yl-1H-imidazol-2-yl)benzamide] results in increased expression of NPPB mRNA (PMID 27188386)
- [NOG protein co-treated with Phenylmercuric Acetate co-treated with the compound co-treated with 4-(5-benzo(1,3)dioxol-5-yl-4-pyridin-2-yl-1H-imidazol-2-yl)benzamide] results in increased expression of NPR3 mRNA (PMID 27188386)
- [NOG protein co-treated with Phenylmercuric Acetate co-treated with the compound co-treated with 4-(5-benzo(1,3)dioxol-5-yl-4-pyridin-2-yl-1H-imidazol-2-yl)benzamide] results in increased expression of NPY mRNA (PMID 27188386)
- [NOG protein co-treated with Phenylmercuric Acetate co-treated with the compound co-treated with 4-(5-benzo(1,3)dioxol-5-yl-4-pyridin-2-yl-1H-imidazol-2-yl)benzamide] results in increased expression of NQO1 mRNA (PMID 27188386)
- [NOG protein co-treated with Phenylmercuric Acetate co-treated with the compound co-treated with 4-(5-benzo(1,3)dioxol-5-yl-4-pyridin-2-yl-1H-imidazol-2-yl)benzamide] results in increased expression of NQO2 mRNA (PMID 27188386)
- [NOG protein co-treated with Phenylmercuric Acetate co-treated with the compound co-treated with 4-(5-benzo(1,3)dioxol-5-yl-4-pyridin-2-yl-1H-imidazol-2-yl)benzamide] results in increased expression of NR0B1 mRNA (PMID 27188386)
- [NOG protein co-treated with Phenylmercuric Acetate co-treated with the compound co-treated with 4-(5-benzo(1,3)dioxol-5-yl-4-pyridin-2-yl-1H-imidazol-2-yl)benzamide] results in increased expression of NR2C1 mRNA (PMID 27188386)
- [NOG protein co-treated with Phenylmercuric Acetate co-treated with the compound co-treated with 4-(5-benzo(1,3)dioxol-5-yl-4-pyridin-2-yl-1H-imidazol-2-yl)benzamide] results in increased expression of NR2F1 mRNA (PMID 27188386)
- [NOG protein co-treated with Phenylmercuric Acetate co-treated with the compound co-treated with 4-(5-benzo(1,3)dioxol-5-yl-4-pyridin-2-yl-1H-imidazol-2-yl)benzamide] results in increased expression of NR2F2-AS1 mRNA (PMID 27188386)
- [NOG protein co-treated with Phenylmercuric Acetate co-treated with the compound co-treated with 4-(5-benzo(1,3)dioxol-5-yl-4-pyridin-2-yl-1H-imidazol-2-yl)benzamide] results in increased expression of NR3C1 mRNA (PMID 27188386)
- [NOG protein co-treated with Phenylmercuric Acetate co-treated with the compound co-treated with 4-(5-benzo(1,3)dioxol-5-yl-4-pyridin-2-yl-1H-imidazol-2-yl)benzamide] results in increased expression of NR3C2 mRNA (PMID 27188386)
- [NOG protein co-treated with Phenylmercuric Acetate co-treated with the compound co-treated with 4-(5-benzo(1,3)dioxol-5-yl-4-pyridin-2-yl-1H-imidazol-2-yl)benzamide] results in increased expression of NRIP1 mRNA (PMID 27188386)

Compound: dorsomorphin (MeSH C516138)
